Pathway figure: Basic science of optic nerve regeneration
Paper: The basic science of optic nerve regeneration. Lindsay Fague, et al. Ann Transl Med. 2021 Aug;9(15):1276. PMC8421956, F2
Candidate Homo sapiens genes, from OCR of the figure and alias matching: CASP1, CASP2, CASP4, CASP5, CASP6, CASP8, CASP9, CASP10, CASP12, CASP14, CASP3, CASP7, DAPK3, MAP3K12, DLK1, TNF, FADD, BAX

Caption: Retinal ganglion cell (RGC) death pathways. Both pathways internal to RGCs and factors released from surrounding cell types contribute to the apoptotic cell death of injured RGCs. The signaling protein DLK is produced in injured axons and transported back to the RGC cell soma. There, it activates the intrinsic Jun/JNK signaling pathway, which regulates key genes mediating the cellular injury response. Among these, Jun activates BH3 proteins, which then interact with the cell-death protein BAX, triggering BAX translocation to the mitochondrial outer membrane. This results in release of cell-death promoting molecules including cytochrome C, which ultimately activate the caspases. Jun also activates the ER stress signaling molecules, ATFs, which contribute to intrinsic apoptotic cell-death pathways. Meanwhile, external to the cell, high levels of zinc (Zn2+) are released from amacrine cells, which synapse onto RGCs, contributing to RGC cell death. Additionally, the extrinsic apoptotic pathway is activated by the release of TNF-alpha, FADD, and other cell-death promoting molecules released from nearby Müller glia and microglia. Finally, RGC cellular decay exposes specific membrane components to the external environment, and these components act as an ‘eat-me’ signal to recruit activated microglia and macrophages, which invade and phagocytose dying cell membranes and organelles.
